Sarnp (MGI:MGI:1913368)
Organism: Mus musculus
Type: Gene Ontology causal activity model

Annotated activities:
- Sarnp has chromatin binding; input Fshb; occurs in transcriptional_cis_regulatory_region (part of gonadtroph) [PMID 18480465]
- Sarnp acts causally upstream of or within negative regulation of transcription by RNA polymerase II (occurs in gonadtroph; input Fshb) [PMID 18480465]
Other statements:
- Sarnp (located in nucleus (part of gonadtroph)) [PMID 18480465]